MNXR183761: reaction in the MetaNetX namespace

Reaction: 2-aminoprop-2-enoate (MNXM734499) + 6-chloro-2-phenyl-4-sulfanylpyrimidine (MNXM818985) = S-fenclorimyl-L-cysteine (MNXM818976)
Mass and charge balanced.
Compounds:
- 2-aminoprop-2-enoate (MNXM734499; chebi:76565), C3H5NO2, charge 0, SMILES C=C([NH3+])C(=O)[O-]
- 6-chloro-2-phenyl-4-sulfanylpyrimidine (MNXM818985; metacycM:CPD-21178), C10H7ClN2S, charge 0, SMILES SC1=CC(Cl)=NC(C2=CC=CC=C2)=N1
- S-fenclorimyl-L-cysteine (MNXM818976; metacycM:CPD-21169), C13H12ClN3O2S, charge 0, SMILES [NH3+][C@@H](CSC1=NC(C2=CC=CC=C2)=NC(Cl)=C1)C(=O)[O-]

The same reaction in each source database:
- MetaCyc RXN-19584: S-fenclorimyl-L-cysteine => 2-aminoprop-2-enoate + 6-chloro-2-phenyl-4-sulfanylpyrimidine
- ModelSEED rxn40947: S-fenclorimyl-L-cysteine = Dehydroalanine + 6-chloro-2-phenyl-4-sulfanylpyrimidine
